sulfopyruvate decarboxylase
EC 4.1.1.79
Class: Lyases > Carbon-carbon lyases > Carboxy-lyases
Systematic name: 3-sulfopyruvate carboxy-lyase (2-sulfoacetaldehyde-forming)
Also called: sulfopyruvate carboxy-lyase

Reaction
  3-sulfopyruvate = 2-sulfoacetaldehyde + CO2

Reactions in KEGG
  3-Sulfopyruvate <=> Sulfoacetaldehyde + CO2 (R05774)

Substrates
  3-sulfopyruvate

Products
  2-sulfoacetaldehyde; CO2

Pathways
  Methane metabolism (map00680)
  Metabolic pathways (map01100)
  Microbial metabolism in diverse environments (map01120)

Comment
  Requires thiamine diphosphate. Does not decarboxylate pyruvate or phosphonopyruvate. The enzyme appears to be oxygen-sensitive.

Orthologs
  sulfopyruvate decarboxylase subunit alpha (comD, K06034)
  sulfopyruvate decarboxylase subunit beta (comE, K13039)
  sulfopyruvate decarboxylase (comDE, K24393)

History
  EC 4.1.1.79 created 2002

References
  Graupner M et al. Identification of the gene encoding sulfopyruvate decarboxylase, an enzyme involved in biosynthesis of coenzyme M. J Bacteriol 182:4862-7 (2000) PMID:10940029
